Regulator: HCM1
Species: Saccharomyces cerevisiae S288C
Database: Saccharomyces Genome Database
Regulator gene: YCR065W, Hcm1p

Activated targets (47):
- ACH1 (YBL015W), acetyl-CoA hydrolase: microarray RNA expression level
- BNA4 (YBL098W), kynurenine 3-monooxygenase: quantitative polymerase chain reaction
- UGA2 (YBR006W), succinate-semialdehyde dehydrogenase (NAD(P)(+)): microarray RNA expression level
- HSP26 (YBR072W), chaperone protein HSP26: quantitative polymerase chain reaction
- HSP30 (YCR021C), Hsp30p: microarray RNA expression level
- GDH2 (YDL215C), glutamate dehydrogenase (NAD(+)): microarray RNA expression level
- SSB1 (YDL229W), Hsp70 family ATPase SSB1: microarray RNA expression level
- ADR1 (YDR216W), DNA-binding transcription factor ADR1: quantitative polymerase chain reaction
- ATP5 (YDR298C), F1F0 ATP synthase subunit 5: microarray RNA expression level
- YHP1 (YDR451C), Yhp1p: microarray RNA expression level, mitotic cell cycle
- SDH7 (YDR511W), Sdh7p: microarray RNA expression level
- GRX2 (YDR513W), dithiol glutaredoxin GRX2: microarray RNA expression level
- CIN8 (YEL061C), kinesin motor protein CIN8: microarray RNA expression level, mitotic cell cycle
- MXR1 (YER042W), peptide-methionine-S-sulfoxide reductase: microarray RNA expression level
- PIC2 (YER053C), Cu/Pi carrier: microarray RNA expression level
- SSA4 (YER103W), Hsp70 family chaperone SSA4: microarray RNA expression level
- SPI1 (YER150W), Spi1p: microarray RNA expression level
- UGA1 (YGR019W), 4-aminobutyrate transaminase: microarray RNA expression level
- LSC2 (YGR244C), succinate--CoA ligase (GDP-forming) subunit beta: microarray RNA expression level
- QCR10 (YHR001W-A), ubiquinol--cytochrome-c reductase subunit 10: microarray RNA expression level
- PTC7 (YHR076W), type 2C protein phosphatase PTC7: microarray RNA expression level
- FKH1 (YIL131C), forkhead family transcription factor FKH1: microarray RNA expression level, mitotic cell cycle; quantitative polymerase chain reaction
- DSN1 (YIR010W), MIND complex subunit DSN1: microarray RNA expression level, mitotic cell cycle
- BNA1 (YJR025C), 3-hydroxyanthranilate 3,4-dioxygenase: microarray RNA expression level
- BNA2 (YJR078W), dioxygenase BNA2: quantitative polymerase chain reaction
- MCR1 (YKL150W), cytochrome-b5 reductase: microarray RNA expression level
- SPC34 (YKR037C), Spc34p: microarray RNA expression level, mitotic cell cycle
- GAP1 (YKR039W), amino acid permease GAP1: microarray RNA expression level
- PUT1 (YLR142W), proline dehydrogenase: quantitative polymerase chain reaction
- BNA5 (YLR231C), kynureninase: microarray RNA expression level
- AIM34 (YMR003W), Aim34p: microarray RNA expression level
- ABF2 (YMR072W), DNA-binding protein ABF2: quantitative polymerase chain reaction
- ISF1 (YMR081C), Isf1p: quantitative polymerase chain reaction
- SPG5 (YMR191W), Spg5p: microarray RNA expression level
- ICY1 (YMR195W), Icy1p: microarray RNA expression level
- GAD1 (YMR250W), glutamate decarboxylase GAD1: quantitative polymerase chain reaction
- PPA2 (YMR267W), inorganic diphosphatase PPA2: microarray RNA expression level
- FKH2 (YNL068C), forkhead family transcription factor FKH2: microarray RNA expression level, mitotic cell cycle; quantitative polymerase chain reaction
- YGP1 (YNL160W), Ygp1p: microarray RNA expression level
- RTS2 (YOR077W), Rts2p
- WHI5 (YOR083W), transcriptional repressor WHI5: microarray RNA expression level, mitotic cell cycle
- CAT5 (YOR125C), putative monooxygenase CAT5: microarray RNA expression level
- GAC1 (YOR178C), protein phosphatase regulator GAC1: microarray RNA expression level
- ISU2 (YOR226C), putative iron-binding protein ISU2: microarray RNA expression level
- NDD1 (YOR372C), Ndd1p: microarray RNA expression level, mitotic cell cycle
- GRX5 (YPL059W), monothiol glutaredoxin GRX5: microarray RNA expression level
- ATG41 (YPL250C), Atg41p: microarray RNA expression level
